# 2-Oxoglutaramate
KEGG compound C00940
Also called: 2-Oxoglutaramic acid; alpha-Ketoglutaramate; 2-Ketoglutaramate

Properties:
* Formula: C5H7NO4
* Exact mass: 145.0375
* Mol weight: 145.11

Reactions:
* 2-Oxoglutaramate + H2O <=> 2-Oxoglutarate + Ammonia (R00269, EC 3.5.1.111, 3.5.1.3)
* L-Glutamine + Pyruvate <=> 2-Oxoglutaramate + L-Alanine (R00576, EC 2.6.1.15)
* L-Glutamine + Phenylpyruvate <=> 2-Oxoglutaramate + L-Phenylalanine (R01375, EC 2.6.1.64)
* L-Glutamine + 2,4,6/3,5-Pentahydroxycyclohexanone <=> 2-Oxoglutaramate + 1-Amino-1-deoxy-scyllo-inositol (R02781, EC 2.6.1.50)
* 2-Deoxy-scyllo-inosose + L-Glutamine <=> 2-Deoxy-scyllo-inosamine + 2-Oxoglutaramate (R08890, EC 2.6.1.100)
* 3-Amino-2,3-dideoxy-scyllo-inosose + L-Glutamine <=> 2-Deoxystreptamine + 2-Oxoglutaramate (R08891, EC 2.6.1.101)
* L-Glutamine + 4-Methylthio-2-oxobutanoic acid <=> 2-Oxoglutaramate + L-Methionine (R12507, EC 2.6.1.117)

Pathways:
* Alanine, aspartate and glutamate metabolism (map00250)
* Metabolic pathways (map01100)

Cross-references:
* CAS: 18465-19-5
* PubChem: 4192
* ChEBI: 16769 30882
* J-GLOBAL: J39.559E
